Organism: Aspergillus fischeri (strain ATCC 1020 / DSM 3700 / CBS 544.65 / FGSC A1164 / JCM 1740 / NRRL 181 / WB 181) (Neosartorya fischeri)

Member: Atrochrysone carboxylic acid decarboxylase, gene NFIA_101890, UniProt A1CVQ3, EC 4.1.1.-
  (3R)-atrochrysone 2-carboxylate + H(+) => (3R)-atrochrysone + CO2 [RHEA:64264] PMID:31028901
  Function: Atrochrysone carboxylic acid decarboxylase; part of the gene cluster that mediates the biosynthesis of anthraquinones, compounds noted for their medicinal applications as antiviral, laxative, anti-inflammatory, immunosuppressive and antitumor agents (PubMed:31028901). Within the pathway, the atrochrysone carboxylic acid decarboxylase is responsible for the decarboxylation of atrochrysone carboxylic acid to yield atrochrysone (PubMed:31028901).
  Evidence for the pathway: experimental (PMID:31028901)
Member: Non-reducing polyketide synthase nscA, gene nscA, UniProt A1D8I9, EC 2.3.1.-
  Cofactors: pantetheine 4'-phosphate
  Function: Non-reducing polyketide synthase; part of the gene cluster that mediates the biosynthesis of neosartoricin, a prenylated anthracenone that exhibits T-cell antiproliferative activity, suggestive of a physiological role as an immunosuppressive agent (PubMed:23368997, PubMed:23758576). The non-reducing polyketide synthase nscA probably synthesizes and cyclizes the decaketide backbone (PubMed:23368997). The hydrolase nscB then mediates the product release through hydrolysis followed by spontaneous decarboxylation (PubMed:23368997). The prenyltransferase nscD catalyzes the addition of the dimethylallyl group to the aromatic C5 (PubMed:23368997). The FAD-dependent monooxygenase nscC is then responsible for the stereospecific hydroxylation at C2 (PubMed:23368997). There is no gene encoding O-acetyltransferase in the nsc gene cluster; thus, the last step of 2-O-acetylation leading to neosartoricin may be catalyzed by an unidentified O-acetyltransferase (PubMed:23368997).
  Evidence for the pathway: experimental (PMID:23368997)
Member: Lactamase-like protein nscB, gene nscB, UniProt A1D8J2, EC 3.1.-.-
  Cofactors: Zn(2+)
  Function: Lactamase-like protein; part of the gene cluster that mediates the biosynthesis of neosartoricin, a prenylated anthracenone that exhibits T-cell antiproliferative activity, suggestive of a physiological role as an immunosuppressive agent (PubMed:23368997, PubMed:23758576). The non-reducing polyketide synthase nscA probably synthesizes and cyclizes the decaketide backbone (PubMed:23368997). The hydrolase nscB then mediates the product release through hydrolysis followed by spontaneous decarboxylation (PubMed:23368997). The prenyltransferase nscD catalyzes the addition of the dimethylallyl group to the aromatic C5 (PubMed:23368997). The FAD-dependent monooxygenase nscC is then responsible for the stereospecific hydroxylation at C2 (PubMed:23368997). There is no gene encoding O-acetyltransferase in the nsc gene cluster; thus, the last step of 2-O-acetylation leading to neosartoricin may be catalyzed by an unidentified O-acetyltransferase (PubMed:23368997).
  Evidence for the pathway: experimental (PMID:23368997)
Member: FAD-dependent monooxygenase nscC, gene nscC, UniProt A1D8J0, EC 1.-.-.-
  Cofactors: FAD
  Function: FAD-dependent monooxygenase; part of the gene cluster that mediates the biosynthesis of neosartoricin, a prenylated anthracenone that exhibits T-cell antiproliferative activity, suggestive of a physiological role as an immunosuppressive agent (PubMed:23368997, PubMed:23758576). The non-reducing polyketide synthase nscA probably synthesizes and cyclizes the decaketide backbone (PubMed:23368997). The hydrolase nscB then mediates the product release through hydrolysis followed by spontaneous decarboxylation (PubMed:23368997). The prenyltransferase nscD catalyzes the addition of the dimethylallyl group to the aromatic C5 (PubMed:23368997). The FAD-dependent monooxygenase nscC is then responsible for the stereospecific hydroxylation at C2 (PubMed:23368997). There is no gene encoding O-acetyltransferase in the nsc gene cluster; thus, the last step of 2-O-acetylation leading to neosartoricin may be catalyzed by an unidentified O-acetyltransferase (PubMed:23368997).
  Evidence for the pathway: experimental (PMID:23368997)
Member: Prenyltransferase nscD, gene nscD, UniProt A1D8I8, EC 2.5.1.-
  Function: Prenyltransferase; part of the gene cluster that mediates the biosynthesis of neosartoricin, a prenylated anthracenone that exhibits T-cell antiproliferative activity, suggestive of a physiological role as an immunosuppressive agent (PubMed:23368997, PubMed:23758576). The non-reducing polyketide synthase nscA probably synthesizes and cyclizes the decaketide backbone (PubMed:23368997). The hydrolase nscB then mediates the product release through hydrolysis followed by spontaneous decarboxylation (PubMed:23368997). The prenyltransferase nscD catalyzes the addition of the dimethylallyl group to the aromatic C5 (PubMed:23368997). The FAD-dependent monooxygenase nscC is then responsible for the stereospecific hydroxylation at C2 (PubMed:23368997). There is no gene encoding O-acetyltransferase in the nsc gene cluster; thus, the last step of 2-O-acetylation leading to neosartoricin may be catalyzed by an unidentified O-acetyltransferase (PubMed:23368997).
  Evidence for the pathway: experimental (PMID:23368997)

Pathway: Secondary metabolite biosynthesis in Aspergillus fischeri (strain ATCC 1020 / DSM 3700 / CBS 544.65 / FGSC A1164 / JCM 1740 / NRRL 181 / WB 181) (Neosartorya fischeri).
